Reaction: a double stranded DNA containing a nicked CC motif (MNXM1562858) + H(+) (MNXM1) = a double stranded DNA containing the motif CC (MNXM17410) + H2O (WATER)
Mass and charge balanced.
Compounds:
- a double stranded DNA containing a nicked CC motif (MNXM1562858; metacycM:DsDNA-Nicked-CC), C68H87N16O63P12*10, charge -13, SMILES [*]OP(=O)([O-])OC[C@H]1O[C@@H]([*])C[C@@H]1OP(=O)([O-])OC[C@H]1O[C@@H]([*])C[C@@H]1OP(=O)([O-])OC[C@H]1O[C@@H](N2C=NC3=C2N=C(N)NC3=O)C[C@@H]1OP(=O)([O-])OC[C@H]1O[C@@H](N2C=NC3=C2N=C(N)NC3=O)C[C@@H]1OP(=O)([O-])OC[C@H]1O[C@@H]([*])C[C@@H]1OP(=O)([O-])O[*].[*]OP(=O)([O-])OC[C@H]1O[C@@H]([*])C[C@@H]1OP(=O)([O-])OC[C@H]1O[C@@H](N2C=CC(N)=NC2=O)C[C@@H]1O.[*]OP(=O)([O-])O[C@H]1C[C@H]([*])O[C@@H]1COP(=O)([O-])O[C@H]1C[C@H]([*])O[C@@H]1COP(=O)([O-])O[C@H]1C[C@H](N2C=CC(N)=NC2=O)O[C@@H]1COP(=O)([O-])[O-]
- H(+) (MNXM1; mnx:PROTON), H, charge 1, SMILES [H+]
- a double stranded DNA containing the motif CC (MNXM17410; metacycM:Double-Stranded-DNA-with-5-CC-3s), C68H86N16O62P12*10, charge -12, SMILES [*]OP(=O)([O-])OC[C@H]1O[C@@H]([*])C[C@@H]1OP(=O)([O-])OC[C@H]1O[C@@H]([*])C[C@@H]1OP(=O)([O-])OC[C@H]1O[C@@H](N2C=NC3=C2N=C(N)NC3=O)C[C@@H]1OP(=O)([O-])OC[C@H]1O[C@@H](N2C=NC3=C2N=C(N)NC3=O)C[C@@H]1OP(=O)([O-])OC[C@H]1O[C@@H]([*])C[C@@H]1OP(=O)([O-])O[*].[*]OP(=O)([O-])OC[C@H]1O[C@@H]([*])C[C@@H]1OP(=O)([O-])OC[C@H]1O[C@@H](N2C=CC(N)=NC2=O)C[C@@H]1OP(=O)([O-])OC[C@H]1O[C@@H](N2C=CC(N)=NC2=O)C[C@@H]1OP(=O)([O-])OC[C@H]1O[C@@H]([*])C[C@@H]1OP(=O)([O-])OC[C@H]1O[C@@H]([*])C[C@@H]1OP(=O)([O-])O[*]
- H2O (WATER; mnx:WATER), H2O, charge 0, SMILES [H]O[H]

The same reaction in each source database:
- MetaCyc: a double stranded DNA containing the motif CC + H2O => a double stranded DNA containing a nicked CC motif + H+

Names: CC-preferring endodeoxyribonuclease
EC numbers: 3.1.21.6 (CC-preferring endodeoxyribonuclease)
Source identifiers: MetaCyc 3.1.21.6-RXN
MetaNetX MNXR199305
